Pathway figure: In tumor cells, the glucose uptake is significantly increased
Paper: Role of the Sterol Regulatory Element Binding Protein Pathway in Tumorigenesis. Tao Jiang, et al. Front Oncol. 2020;10:1788. PMC7506081, F4
Automatic matches of the figure's words to Homo sapiens gene names (unchecked): PFKFB3, OGT, KEAP1, MTOR, FOXO1, STAT3, FASN, SLC25A1, ACLY, LDLR

Caption: In tumor cells, the glucose uptake is significantly increased. SREBPs can promote glycogen production and accelerate glycolysis by activating the PFKFB. glycolysis leads to the massive production of pyruvate. Pyruvate can be converted into lactic acid and also participates in the tricarboxylic acid cycle. The tricarboxylic acid cycle produces citrate, which can be used as raw materials for lipid synthesis and cholesterol synthesis. Citrate transports mitochondria into the cytoplasm through SLC25A1. In tumors, activated SREBPs can promote the activity of multiple fatty acid synthases and accelerate the formation of fatty acids. Excess fatty acids can be converted into LDs and phospholipids. On the one hand, it is used for the proliferation of tumor cells and on the other hand to avoid lipotoxicity. SREBPs promote cholesterol absorption by activating LDLR, and mir-33, which is co-transcribed with SREBPs, can also inhibit the gene expression of transporters, thereby inhibiting cholesterol efflux. Natural drugs ultimately inhibit the activity of SREBPs through a variety of ways, including inhibiting gene transcription, reducing the transport of SREBPs, and reducing the maturation of SREBPs protein.
